Itga1+Itgb1
Organism: Mus musculus

Ligands in cell-cell communication lists:
Angptl1 (Angiopoietin-related protein 1): listed by CellChatDB v2, LIANA mouse consensus; ANGPTL signalling; secreted signaling; PMID 24478758
Col1a1 (Collagen alpha-1(I) chain): listed by CellChatDB v2, LIANA mouse consensus; COLLAGEN signalling; ecm-receptor; KEGG: mmu04512
Col1a2 (Collagen alpha-2(I) chain): listed by CellChatDB v2, LIANA mouse consensus; COLLAGEN signalling; ecm-receptor; KEGG: mmu04512
Col2a1 (Collagen alpha-1(II) chain): listed by CellChatDB v2, LIANA mouse consensus; COLLAGEN signalling; ecm-receptor; KEGG: mmu04512
Col4a1 (Collagen alpha-1(IV) chain): listed by CellChatDB v2, LIANA mouse consensus; COLLAGEN signalling; ecm-receptor; KEGG: mmu04512
Col4a2 (Collagen alpha-2(IV) chain): listed by CellChatDB v2, LIANA mouse consensus; COLLAGEN signalling; ecm-receptor; KEGG: mmu04512
Col4a3 (Collagen alpha-3(IV) chain): listed by CellChatDB v2, LIANA mouse consensus; COLLAGEN signalling; ecm-receptor; KEGG: mmu04512
Col4a4 (Collagen alpha-4(IV) chain): listed by CellChatDB v2, LIANA mouse consensus; COLLAGEN signalling; ecm-receptor; KEGG: mmu04512
Col4a5 (Collagen alpha-5(IV) chain): listed by CellChatDB v2, LIANA mouse consensus; COLLAGEN signalling; ecm-receptor; KEGG: mmu04512
Col4a6: listed by CellChatDB v2, LIANA mouse consensus; COLLAGEN signalling; ecm-receptor; KEGG: mmu04512
Col6a1 (Collagen alpha-1(VI) chain): listed by CellChatDB v2, LIANA mouse consensus; COLLAGEN signalling; ecm-receptor; KEGG: mmu04512
Col6a2 (Collagen alpha-2(VI) chain): listed by CellChatDB v2, LIANA mouse consensus; COLLAGEN signalling; ecm-receptor; KEGG: mmu04512
Col6a3: listed by CellChatDB v2, LIANA mouse consensus; COLLAGEN signalling; ecm-receptor; KEGG: mmu04512
Col6a5 (Collagen alpha-5(VI) chain): listed by CellChatDB v2, LIANA mouse consensus; COLLAGEN signalling; ecm-receptor; KEGG: mmu04512
Col6a6 (Collagen alpha-6(VI) chain): listed by CellChatDB v2, LIANA mouse consensus; COLLAGEN signalling; ecm-receptor; KEGG: mmu04512
Col9a1 (Collagen alpha-1(IX) chain): listed by CellChatDB v2, LIANA mouse consensus; COLLAGEN signalling; ecm-receptor; KEGG: mmu04512
Col9a2 (Collagen alpha-2(IX) chain): listed by CellChatDB v2, LIANA mouse consensus; COLLAGEN signalling; ecm-receptor; KEGG: mmu04512
Col9a3: listed by CellChatDB v2, LIANA mouse consensus; COLLAGEN signalling; ecm-receptor; KEGG: mmu04512
Cdh12 (Cadherin-12): listed by CellChatDB v2; CDH signalling; cell-cell contact; PMID 34385456
Col10a1 (Collagen alpha-1(X) chain): listed by LIANA mouse consensus
Col11a1 (Collagen alpha-1(XI) chain): listed by LIANA mouse consensus
Col11a2 (Collagen alpha-2(XI) chain): listed by LIANA mouse consensus
Col12a1 (Collagen alpha-1(XII) chain): listed by LIANA mouse consensus
Col13a1 (Collagen alpha-1(XIII) chain): listed by LIANA mouse consensus
Col14a1 (Collagen alpha-1(XIV) chain): listed by LIANA mouse consensus
Col15a1 (Collagen alpha-1(XV) chain): listed by LIANA mouse consensus
Col16a1 (Collagen alpha-1(XVI) chain): listed by LIANA mouse consensus
Col18a1 (Collagen alpha-1(XVIII) chain): listed by LIANA mouse consensus
Col19a1 (Collagen alpha-1(XIX) chain): listed by LIANA mouse consensus
Col20a1 (Collagen alpha-1(XX) chain): listed by LIANA mouse consensus
Col22a1: listed by LIANA mouse consensus
Col24a1 (Collagen alpha-1(XXIV) chain): listed by LIANA mouse consensus
Col26a1 (Collagen alpha-1(XXVI) chain): listed by LIANA mouse consensus
Col27a1 (Collagen alpha-1(XXVII) chain): listed by LIANA mouse consensus
Col28a1 (Collagen alpha-1(XXVIII) chain): listed by LIANA mouse consensus
Col3a1 (Collagen alpha-1(III) chain): listed by LIANA mouse consensus
Col4a1|Col6a1|Col13a1: listed by Baccin 2020; ecm ligand; curators' verdict: correct; PMID 16988024
Col5a1 (Collagen alpha-1(V) chain): listed by LIANA mouse consensus
Col5a2 (Collagen alpha-2(V) chain): listed by LIANA mouse consensus
Col5a3: listed by LIANA mouse consensus
Col6a4 (Collagen alpha-4(VI) chain): listed by CellChatDB v2; COLLAGEN signalling; ecm-receptor; KEGG: mmu04512
Col7a1 (Collagen alpha-1(VII) chain): listed by LIANA mouse consensus
Col8a1 (Collagen alpha-1(VIII) chain): listed by LIANA mouse consensus
Col8a2 (Collagen alpha-2(VIII) chain): listed by LIANA mouse consensus
Lama1 (Laminin subunit alpha-1): listed by CellChatDB v2; LAMININ signalling; ecm-receptor; KEGG: mmu04512
Lama2 (Laminin subunit alpha-2): listed by CellChatDB v2; LAMININ signalling; ecm-receptor; KEGG: mmu04512
Lama3 (Laminin subunit alpha-3): listed by CellChatDB v2; LAMININ signalling; ecm-receptor; KEGG: mmu04512
Lama4 (Laminin subunit alpha-4): listed by CellChatDB v2; LAMININ signalling; ecm-receptor; KEGG: mmu04512
Lama5 (Laminin subunit alpha-5): listed by CellChatDB v2; LAMININ signalling; ecm-receptor; KEGG: mmu04512
Lamb1 (Laminin subunit beta-1): listed by CellChatDB v2; LAMININ signalling; ecm-receptor; KEGG: mmu04512
Lamb2 (Laminin subunit beta-2): listed by CellChatDB v2; LAMININ signalling; ecm-receptor; KEGG: mmu04512
Lamb3 (Laminin subunit beta-3): listed by CellChatDB v2; LAMININ signalling; ecm-receptor; KEGG: mmu04512
Lamc1 (Laminin subunit gamma-1): listed by CellChatDB v2; LAMININ signalling; ecm-receptor; KEGG: mmu04512
Lamc2 (Laminin subunit gamma-2): listed by CellChatDB v2; LAMININ signalling; ecm-receptor; KEGG: mmu04512
Lamc3 (Laminin subunit gamma-3): listed by CellChatDB v2; LAMININ signalling; ecm-receptor; KEGG: mmu04512
Lam|Lama2: listed by Baccin 2020; ecm ligand; curators' verdict: correct; PMID 16988024
Sema7a (Semaphorin-7A): listed by LIANA mouse consensus